D-alanine biosynthesis in Neisseria gonorrhoeae (strain ATCC 700825 / FA 1090)

Class: Amino-acid biosynthesis

Sub-pathway: D-alanine from L-alanine
Step 1 of 1: Alanine racemase, gene alr (NGO_1295), UniProt Q5F788, EC 5.1.1.1
  L-alanine = D-alanine [RHEA:20249]
  Cofactors: pyridoxal 5'-phosphate
  Evidence for the pathway: by sequence model
